Text mining of the figure suggests these Homo sapiens genes: TSG101

Caption: Exosome’s contents, its formation, and its capture by the target cell are shown. Interestingly, although many exosomes do not enter the phagocytic pathway and degradation, some of them are release to the cytoplasm and are destroyed by lysosomal degradation. As shown in the figure, the exosomes bind and integrate by target cell in different ways
Paper: Immune cells-derived exosomes function as a double-edged sword: role in disease progression and their therapeutic applications. Ali Hazrati, et al. Biomark Res. 2022;10:30. PMC9102350, F1
Pathway figure: Immune cells-derived exosomes function as a double-edged sword: role in disease progression and their therapeutic applications
